Dust
Mus musculus, Comparative Toxicogenomics Database, MeSH D004391

Dust results in increased expression of protein:
- Acta2, Ccl11, Cxcl10, Il5, Mmp9, Nox4, Snai1, Tgfb1 (PMID 30641074)
- Calca, Ccl2, Ccl3, Ifng, Il1b, Il6, Tnf (PMID 22118940)
- Hmox1, Nfe2l2, Nos2, Ptgs2 (PMID 30200963)
- Ccl5, Ccl7, Cxcl1 (PMID 26882889)
- Cyp1a1, Cyp1b1 (PMID 17060372)
- Ager (PMID 30859215)
- Il2 (PMID 24376072)

Dust results in increased expression of mRNA:
- Calca, Casp1, Ccl2, Ccl3, Ifng, Il1b, Il6, Nlrp3, Tlr2, Tnf (PMID 22118940)
- Nos2, Ptgs2 (PMID 30200963)
- Cxcl1 (PMID 26882889)
- Cyp1a1 (PMID 26774687)
- Il33 (PMID 32777237)
- MT2A (PMID 9325024)
- Tlr4 (PMID 23281135)
- Tnc (PMID 31474744)

Dust results in decreased expression of mRNA:
- Cldn1, Flg, Ivl, Loricrin, Tjp1 (PMID 33911793)
- Dnmt1, Dnmt3a, Dnmt3b, Suv39h1, Uhrf1 (PMID 26342214)
- Nqo1, Scd1, Sod1 (PMID 26774687)
- Tlr4 (PMID 22118940)

Dust results in increased secretion of protein:
- Ccl2, Ccl3, Il1b, Il6, Tnf (PMID 22118940)
- Cxcl1, Cxcl2 (PMID 23281135)

Dust results in increased activity of protein:
- Prkca, Prkce (PMID 23281135)
- Aif1 (PMID 30859215)

Dust results in increased expression of:
- Ccl3, Tnf (PMID 17578863)

Dust analog results in increased activity of protein:
- Ahr (PMID 18180859)

Dust results in decreased activity of protein:
- Cat (PMID 25169089)

Dust affects the localization of protein:
- Hmgb1 (PMID 30859215)

Dust results in increased expression of protein modified form:
- Il33 (PMID 32777237)

Dust results in decreased expression of:
- Mme (PMID 21877416)

Dust results in decreased expression of protein:
- Rgs2 (PMID 32777237)

Interactions in context:
- [Dust co-treated with curdlan] results in increased expression of ADH5 mRNA (PMID 19950363)
- [Dust co-treated with curdlan] results in increased expression of ADH5 protein (PMID 19950363)
- ethyl pyruvate inhibits the reaction [Dust results in increased expression of AGER protein] (PMID 30859215)
- AHR protein affects the reaction [[Dust co-treated with Lipopolysaccharides] results in increased expression of CYP1A1 mRNA] (PMID 29689377)
- AHR protein affects the reaction [[Dust co-treated with Lipopolysaccharides] results in increased expression of IL22 mRNA] (PMID 29689377)
- AHR protein affects the reaction [[Dust co-treated with Lipopolysaccharides] results in increased expression of PTGS2 mRNA] (PMID 29689377)
- AHR protein affects the reaction [[Dust co-treated with Lipopolysaccharides] results in increased secretion of IL17A protein] (PMID 29689377)
- AHR protein affects the reaction [[Dust co-treated with Lipopolysaccharides] results in increased secretion of IL22 protein] (PMID 29689377)
- MYD88 gene mutant form inhibits the reaction [[Ovalbumin co-treated with Dust] results in increased expression of CCL11 protein] (PMID 26882889)
- [Ovalbumin co-treated with Dust] results in increased expression of CCL11 protein (PMID 26882889)
- Polymyxin B inhibits the reaction [[Ovalbumin co-treated with Dust] results in increased expression of CCL11 protein] (PMID 26882889)
- TLR2 gene mutant form promotes the reaction [[Ovalbumin co-treated with Dust] results in increased expression of CCL11 protein] (PMID 26882889)
- TLR4 gene mutant form promotes the reaction [[Ovalbumin co-treated with Dust] results in increased expression of CCL11 protein] (PMID 26882889)
- MYD88 gene mutant form inhibits the reaction [Dust results in increased expression of CCL2 protein] (PMID 26882889)
- MYD88 gene mutant form inhibits the reaction [[Ovalbumin co-treated with Dust] results in increased expression of CCL2 protein] (PMID 26882889)
- [Ovalbumin co-treated with Dust] results in increased expression of CCL2 protein (PMID 26882889)
- Polymyxin B inhibits the reaction [[Ovalbumin co-treated with Dust] results in increased expression of CCL2 protein] (PMID 26882889)
- TLR2 gene mutant form inhibits the reaction [Dust results in increased expression of CCL2 protein] (PMID 26882889)
- TLR2 gene mutant form promotes the reaction [[Ovalbumin co-treated with Dust] results in increased expression of CCL2 protein] (PMID 26882889)
- TLR4 gene mutant form inhibits the reaction [Dust results in increased expression of CCL2 protein] (PMID 26882889)
- TLR4 gene mutant form promotes the reaction [[Ovalbumin co-treated with Dust] results in increased expression of CCL2 protein] (PMID 26882889)
- MYD88 gene mutant form inhibits the reaction [Dust results in increased expression of CCL3 protein] (PMID 26882889)
- MYD88 gene mutant form promotes the reaction [Dust results in increased expression of CCL3 protein] (PMID 26882889)
- MYD88 gene mutant form promotes the reaction [[Ovalbumin co-treated with Dust] results in increased expression of CCL3 protein] (PMID 26882889)
- [Ovalbumin co-treated with Dust] results in increased expression of CCL3 protein (PMID 26882889)
- Polymyxin B inhibits the reaction [Dust results in increased expression of CCL3 mRNA] (PMID 26882889)
- Polymyxin B inhibits the reaction [[Ovalbumin co-treated with Dust] results in increased expression of CCL3 protein] (PMID 26882889)
- TLR2 gene mutant form inhibits the reaction [Dust results in increased expression of CCL3 protein] (PMID 26882889)
- TLR4 gene mutant form inhibits the reaction [Dust results in increased expression of CCL3 protein] (PMID 26882889)
- MYD88 gene mutant form inhibits the reaction [[Ovalbumin co-treated with Dust] results in increased expression of CCL5 protein] (PMID 26882889)
- [Ovalbumin co-treated with Dust] results in increased expression of CCL5 protein (PMID 26882889)
- Polymyxin B inhibits the reaction [[Ovalbumin co-treated with Dust] results in increased expression of CCL5 protein] (PMID 26882889)
- MYD88 gene mutant form inhibits the reaction [[Ovalbumin co-treated with Dust] results in increased expression of CCL7 protein] (PMID 26882889)
- [Ovalbumin co-treated with Dust] results in increased expression of CCL7 protein (PMID 26882889)
- Polymyxin B inhibits the reaction [[Ovalbumin co-treated with Dust] results in increased expression of CCL7 protein] (PMID 26882889)
- TLR2 gene mutant form promotes the reaction [[Ovalbumin co-treated with Dust] results in increased expression of CCL7 protein] (PMID 26882889)
- TLR4 gene mutant form promotes the reaction [[Ovalbumin co-treated with Dust] results in increased expression of CCL7 protein] (PMID 26882889)
- [Dust co-treated with Oxazolone] results in decreased expression of CLDN1 protein (PMID 33911793)
- Dust promotes the reaction [Oxazolone results in increased expression of CXCL1 mRNA] (PMID 33911793)
- Dust results in increased expression of and results in increased secretion of CXCL1 protein (PMID 32777237)
- MYD88 gene mutant form inhibits the reaction [[Ovalbumin co-treated with Dust] results in increased expression of CXCL1 protein] (PMID 26882889)
- [Ovalbumin co-treated with Dust] results in increased expression of CXCL1 protein (PMID 26882889)
- Polymyxin B inhibits the reaction [Dust results in increased expression of CXCL1 mRNA] (PMID 26882889)
- Polymyxin B inhibits the reaction [[Ovalbumin co-treated with Dust] results in increased expression of CXCL1 protein] (PMID 26882889)
- Vitamin D inhibits the reaction [Dust results in increased secretion of CXCL1 protein] (PMID 23281135)
- [Dust co-treated with Oxazolone] results in increased expression of CXCL2 mRNA (PMID 33911793)
- Vitamin D inhibits the reaction [Dust results in increased secretion of CXCL2 protein] (PMID 23281135)
- Dust promotes the reaction [Oxazolone results in increased expression of CXCL5 mRNA] (PMID 33911793)
- Benzo(a)pyrene promotes the reaction [Dust results in increased expression of CYP1A1 protein] (PMID 17060372)
- dibenzo(a,l)pyrene promotes the reaction [Dust results in increased expression of CYP1A1 protein] (PMID 17060372)
- [Dust co-treated with Lipopolysaccharides] results in increased expression of CYP1A1 mRNA (PMID 29689377)
- Dust promotes the reaction [Benzo(a)pyrene results in increased expression of CYP1A1 protein] (PMID 17060372)
- Dust promotes the reaction [dibenzo(a,l)pyrene results in increased expression of CYP1A1 protein] (PMID 17060372)
- Benzo(a)pyrene inhibits the reaction [Dust results in increased expression of CYP1B1 protein] (PMID 17060372)
- dibenzo(a,l)pyrene promotes the reaction [Dust results in increased expression of CYP1B1 protein] (PMID 17060372)
- Dust inhibits the reaction [Benzo(a)pyrene results in increased expression of CYP1B1 protein] (PMID 17060372)
- Dust promotes the reaction [dibenzo(a,l)pyrene results in increased expression of CYP1B1 protein] (PMID 17060372)
- ethyl pyruvate inhibits the reaction [Dust affects the localization of HMGB1 protein] (PMID 30859215)
- HMGB1 affects the reaction [Dust results in increased expression of and results in increased secretion of IL6 protein] (PMID 30859215)
- Complex Mixtures promotes the reaction [Dust results in increased expression of HMOX1 protein] (PMID 30200963)
- [Dust co-treated with Lipopolysaccharides] results in increased expression of HMOX1 mRNA (PMID 29689377)
- Dust results in increased expression of [IL12A protein binds to IL12B protein] (PMID 26882889)
- MYD88 gene mutant form inhibits the reaction [Dust results in increased expression of [IL12A protein binds to IL12B protein]] (PMID 26882889)
- MYD88 gene mutant form inhibits the reaction [[Ovalbumin co-treated with Dust] results in increased expression of [IL12A protein binds to IL12B protein]] (PMID 26882889)
- [Ovalbumin co-treated with Dust] results in increased expression of [IL12A protein binds to IL12B protein] (PMID 26882889)
- Polymyxin B inhibits the reaction [[Ovalbumin co-treated with Dust] results in increased expression of [IL12A protein binds to IL12B protein]] (PMID 26882889)
- TLR2 gene mutant form inhibits the reaction [Dust results in increased expression of [IL12A protein binds to IL12B protein]] (PMID 26882889)
- TLR4 gene mutant form inhibits the reaction [Dust results in increased expression of [IL12A protein binds to IL12B protein]] (PMID 26882889)
- Dust inhibits the reaction [Ovalbumin results in decreased expression of IL13 mRNA] (PMID 17578863)
- Dust inhibits the reaction [Ovalbumin results in decreased expression of IL13 protein] (PMID 17578863)
- MYD88 gene mutant form inhibits the reaction [[Ovalbumin co-treated with Dust] results in increased expression of IL13 protein] (PMID 26882889)
- [Ovalbumin co-treated with Dust] results in increased expression of IL13 protein (PMID 26882889)
- Polymyxin B inhibits the reaction [[Ovalbumin co-treated with Dust] results in increased expression of IL13 protein] (PMID 26882889)
- TLR2 gene mutant form promotes the reaction [[Ovalbumin co-treated with Dust] results in increased expression of IL13 protein] (PMID 26882889)
- TLR4 gene mutant form promotes the reaction [[Ovalbumin co-treated with Dust] results in increased expression of IL13 protein] (PMID 26882889)
- [Dust co-treated with Lipopolysaccharides] results in increased secretion of IL17A protein (PMID 29689377)
- [Ovalbumin co-treated with Dust] results in increased expression of IL17A protein (PMID 26882889)
- Complex Mixtures inhibits the reaction [Dust results in increased expression of IL1B mRNA] (PMID 30200963)
- Complex Mixtures inhibits the reaction [Dust results in increased expression of IL1B protein] (PMID 30200963)
- [Ovalbumin co-treated with Dust] results in increased expression of IL1B protein (PMID 26882889)
- Polymyxin B inhibits the reaction [Dust results in increased expression of IL1B mRNA] (PMID 26882889)
- Polymyxin B inhibits the reaction [[Ovalbumin co-treated with Dust] results in increased expression of IL1B protein] (PMID 26882889)
- [Dust co-treated with Lipopolysaccharides] results in increased expression of IL22 mRNA (PMID 29689377)
- [Dust co-treated with Lipopolysaccharides] results in increased secretion of IL22 protein (PMID 29689377)
- MYD88 gene mutant form inhibits the reaction [[Ovalbumin co-treated with Dust] results in increased expression of IL4 protein] (PMID 26882889)
- [Ovalbumin co-treated with Dust] results in increased expression of IL4 protein (PMID 26882889)
- TLR2 gene mutant form promotes the reaction [[Ovalbumin co-treated with Dust] results in increased expression of IL4 protein] (PMID 26882889)
- TLR4 gene mutant form promotes the reaction [[Ovalbumin co-treated with Dust] results in increased expression of IL4 protein] (PMID 26882889)
- MYD88 gene mutant form inhibits the reaction [[Ovalbumin co-treated with Dust] results in increased expression of IL5 protein] (PMID 26882889)
- [Ovalbumin co-treated with Dust] results in increased expression of IL5 protein (PMID 26882889)
- Polymyxin B inhibits the reaction [[Ovalbumin co-treated with Dust] results in increased expression of IL5 protein] (PMID 26882889)
- TLR2 gene mutant form promotes the reaction [[Ovalbumin co-treated with Dust] results in increased expression of IL5 protein] (PMID 26882889)
- TLR4 gene mutant form promotes the reaction [[Ovalbumin co-treated with Dust] results in increased expression of IL5 protein] (PMID 26882889)
- Complex Mixtures inhibits the reaction [Dust results in increased expression of IL6 mRNA] (PMID 30200963)
- Complex Mixtures inhibits the reaction [Dust results in increased expression of IL6 protein] (PMID 30200963)
- Dust results in increased expression of and results in increased secretion of IL6 protein (PMID 30859215)
- ethyl pyruvate inhibits the reaction [Dust results in increased expression of and results in increased secretion of IL6 protein] (PMID 30859215)
- MYD88 gene mutant form inhibits the reaction [Dust results in increased expression of IL6 protein] (PMID 26882889)
- MYD88 gene mutant form inhibits the reaction [[Ovalbumin co-treated with Dust] results in increased expression of IL6 protein] (PMID 26882889)
- [Ovalbumin co-treated with Dust] results in increased expression of IL6 protein (PMID 26882889)
- Polymyxin B inhibits the reaction [Dust results in increased expression of IL6 mRNA] (PMID 26882889)
- Polymyxin B inhibits the reaction [[Ovalbumin co-treated with Dust] results in increased expression of IL6 protein] (PMID 26882889)
- TLR2 gene mutant form inhibits the reaction [Dust results in increased expression of IL6 protein] (PMID 26882889)
- TLR4 gene mutant form inhibits the reaction [Dust results in increased expression of IL6 protein] (PMID 26882889)
- [Dust co-treated with Oxazolone] results in decreased expression of LORICRIN protein (PMID 33911793)
- [Dust co-treated with Oxazolone] results in increased expression of MMP13 mRNA (PMID 33911793)
- MYD88 gene mutant form inhibits the reaction [Dust results in increased expression of TNF protein] (PMID 26882889)
- MYD88 gene mutant form inhibits the reaction [[Ovalbumin co-treated with Dust] results in increased expression of TNF protein] (PMID 26882889)
- Complex Mixtures promotes the reaction [Dust results in increased expression of NFE2L2 protein] (PMID 30200963)
- Complex Mixtures inhibits the reaction [Dust results in increased expression of NOS2 mRNA] (PMID 30200963)
- Complex Mixtures inhibits the reaction [Dust results in increased expression of NOS2 protein] (PMID 30200963)
- Vitamin D inhibits the reaction [Dust results in increased activity of PRKCA protein] (PMID 23281135)
- Vitamin D inhibits the reaction [Dust results in increased activity of PRKCE protein] (PMID 23281135)
- Complex Mixtures inhibits the reaction [Dust results in increased expression of PTGS2 mRNA] (PMID 30200963)
- Complex Mixtures inhibits the reaction [Dust results in increased expression of PTGS2 protein] (PMID 30200963)
- [Dust co-treated with Lipopolysaccharides] results in increased expression of PTGS2 mRNA (PMID 29689377)
- Dust affects the localization of and results in increased activity of RELA protein (PMID 30859215)
- [Dust co-treated with Oxazolone] results in decreased expression of TJP1 protein (PMID 33911793)
- TLR2 gene mutant form inhibits the reaction [Dust results in increased expression of TNF protein] (PMID 26882889)
- Vitamin D inhibits the reaction [Dust results in increased expression of TLR2 mRNA] (PMID 23281135)
- TLR4 gene mutant form inhibits the reaction [Dust results in increased expression of TNF protein] (PMID 26882889)
- Vitamin D inhibits the reaction [Dust results in increased expression of TLR4 mRNA] (PMID 23281135)
- Complex Mixtures inhibits the reaction [Dust results in increased expression of TNF mRNA] (PMID 30200963)
- Complex Mixtures inhibits the reaction [Dust results in increased expression of TNF protein] (PMID 30200963)
- Dust results in increased expression of and results in increased secretion of TNF protein (PMID 30859215)
- ethyl pyruvate inhibits the reaction [Dust results in increased expression of and results in increased secretion of TNF protein] (PMID 30859215)
- [Ovalbumin co-treated with Dust] results in increased expression of TNF protein (PMID 26882889)
- Polymyxin B inhibits the reaction [Dust results in increased expression of TNF mRNA] (PMID 26882889)

Effects on cell and tissue processes:
- Dust results in decreased cell population proliferation, in NIH 3T3 Cells (PMID 25169089)
- Dust results in increased cell population proliferation, in Leukocytes (PMID 24376072)
- Dust promotes the reaction [Oxazolone results in increased inflammatory response], in Ear, Epidermis (PMID 33911793)
- Dust promotes the reaction [Oxazolone results in increased inflammatory response], in Ear, Dermis (PMID 33911793)
- Dust results in increased lactate dehydrogenase activity, in NIH 3T3 Cells (PMID 25169089)
- MYD88 gene mutant form inhibits the reaction [[Ovalbumin co-treated with Dust] results in increased lymphocyte chemotaxis], in Lung (PMID 26882889)
- [Ovalbumin co-treated with Dust] results in increased lymphocyte chemotaxis, in Lung (PMID 26882889)
- Polymyxin B inhibits the reaction [[Ovalbumin co-treated with Dust] results in increased lymphocyte chemotaxis], in Lung (PMID 26882889)
- 4-(4-fluorophenyl)-2-(4-hydroxyphenyl)-5-(4-pyridyl)imidazole inhibits the reaction [Complex Mixtures inhibits the reaction [Dust results in increased nitric oxide biosynthetic process]], in RAW 264.7 Cells (PMID 30200963)
- Complex Mixtures inhibits the reaction [Dust results in increased nitric oxide biosynthetic process], in RAW 264.7 Cells (PMID 30200963)
- Dust results in increased nitric oxide biosynthetic process, in RAW 264.7 Cells (PMID 30200963)
- bafilomycin A1 inhibits the reaction [Dust results in increased positive regulation of cell death], in Macrophages, Cell Line (PMID 25735930)
- Carbon Dioxide inhibits the reaction [Dust results in increased positive regulation of cell death], in Macrophages, Cell Line (PMID 25735930)
- Cytochalasin D inhibits the reaction [Dust results in increased positive regulation of cell death], in Macrophages, Cell Line (PMID 25735930)
- Dust results in increased positive regulation of cell death, in Macrophages, Cell Line (PMID 25735930)
- Dust results in increased positive regulation of cytokine production involved in inflammatory response, in Microglia, Cell Line (PMID 30859215)
- MYD88 gene mutant form inhibits the reaction [[Ovalbumin co-treated with Dust] results in increased positive regulation of eosinophil extravasation], in Lung (PMID 26882889)
- [Ovalbumin co-treated with Dust] results in increased positive regulation of eosinophil extravasation, in Lung (PMID 26882889)
- Polymyxin B inhibits the reaction [[Ovalbumin co-treated with Dust] results in increased positive regulation of eosinophil extravasation], in Lung (PMID 26882889)
- TLR2 gene mutant form promotes the reaction [[Ovalbumin co-treated with Dust] results in increased positive regulation of eosinophil extravasation], in Lung (PMID 26882889)
- TLR4 gene mutant form promotes the reaction [[Ovalbumin co-treated with Dust] results in increased positive regulation of eosinophil extravasation], in Lung (PMID 26882889)
- Dust results in increased positive regulation of epithelial to mesenchymal transition, in Bronchi, Epithelium (PMID 30641074)
- MYD88 gene mutant form inhibits the reaction [[Ovalbumin co-treated with Dust] results in increased positive regulation of humoral immune response mediated by circulating immunoglobulin], in Lung (PMID 26882889)
- [Ovalbumin co-treated with Dust] results in increased positive regulation of humoral immune response mediated by circulating immunoglobulin, in Lung (PMID 26882889)
- Polymyxin B inhibits the reaction [[Ovalbumin co-treated with Dust] results in increased positive regulation of humoral immune response mediated by circulating immunoglobulin], in Lung (PMID 26882889)
- [Ovalbumin co-treated with Dust] results in increased positive regulation of macrophage chemotaxis, in Lung (PMID 26882889)
- Polymyxin B inhibits the reaction [[Ovalbumin co-treated with Dust] results in increased positive regulation of macrophage chemotaxis], in Lung (PMID 26882889)
- Dust results in increased positive regulation of neutrophil extravasation, in Lung (PMID 26882889, 32777237)
- IL1RL1 gene mutant form inhibits the reaction [Dust results in increased positive regulation of neutrophil extravasation], in Lung (PMID 32777237)
- MYD88 gene mutant form inhibits the reaction [Dust results in increased positive regulation of neutrophil extravasation], in Lung (PMID 26882889)
- MYD88 gene mutant form inhibits the reaction [[Ovalbumin co-treated with Dust] results in increased positive regulation of neutrophil extravasation], in Lung (PMID 26882889)
- [Ovalbumin co-treated with Dust] results in increased positive regulation of neutrophil extravasation, in Lung (PMID 26882889)
- Polymyxin B inhibits the reaction [[Ovalbumin co-treated with Dust] results in increased positive regulation of neutrophil extravasation], in Lung (PMID 26882889)
- TLR2 gene mutant form inhibits the reaction [[Ovalbumin co-treated with Dust] results in increased positive regulation of neutrophil extravasation], in Lung (PMID 26882889)
- TLR4 gene mutant form inhibits the reaction [Dust results in increased positive regulation of neutrophil extravasation], in Lung (PMID 26882889)
- TLR4 gene mutant form inhibits the reaction [[Ovalbumin co-treated with Dust] results in increased positive regulation of neutrophil extravasation], in Lung (PMID 26882889)
- [Dust results in increased positive regulation of reactive oxygen species biosynthetic process] which results in increased abundance of Reactive Oxygen Species, in Microglia, Cell Line (PMID 30859215)
- ethyl pyruvate inhibits the reaction [[Dust results in increased positive regulation of reactive oxygen species biosynthetic process] which results in increased abundance of Reactive Oxygen Species], in Microglia, Cell Line (PMID 30859215)
- HMGB1 affects the reaction [[Dust results in increased positive regulation of reactive oxygen species biosynthetic process] which results in increased abundance of Reactive Oxygen Species], in Microglia, Cell Line (PMID 30859215)
- Dust results in increased positive regulation of response to drug, in Bronchi (PMID 30641074)
- Dust results in increased positive regulation of response to drug, in Lung (PMID 32777237)
- [Dust results in increased positive regulation of response to drug] which results in increased susceptibility to Methacholine Chloride, in Bronchi (PMID 30641074)
- [Dust results in increased positive regulation of response to drug] which results in increased susceptibility to Methacholine Chloride, in Lung (PMID 32777237)
- IL1RL1 gene mutant form inhibits the reaction [Dust results in increased positive regulation of response to drug], in Lung (PMID 32777237)
- IL1RL1 gene mutant form inhibits the reaction [[Dust results in increased positive regulation of response to drug] which results in increased susceptibility to Methacholine Chloride], in Lung (PMID 32777237)
- IL1RL1 protein modified form inhibits the reaction [Dust results in increased positive regulation of response to drug], in Lung (PMID 32777237)
- IL1RL1 protein modified form inhibits the reaction [[Dust results in increased positive regulation of response to drug] which results in increased susceptibility to Methacholine Chloride], in Lung (PMID 32777237)
- Dust results in increased positive regulation of tissue remodeling, in Bronchi (PMID 30641074)
- Complex Mixtures inhibits the reaction [[Dust results in increased prostaglandin biosynthetic process] which results in increased abundance of Dinoprostone], in RAW 264.7 Cells (PMID 30200963)
- Dust results in increased prostaglandin biosynthetic process, in RAW 264.7 Cells (PMID 30200963)
- [Dust results in increased prostaglandin biosynthetic process] which results in increased abundance of Dinoprostone, in RAW 264.7 Cells (PMID 30200963)
- [Dust results in increased reactive nitrogen species metabolic process] which results in increased abundance of Reactive Nitrogen Species, in Microglia, Cell Line (PMID 30859215)
- HMGB1 affects the reaction [[Dust results in increased reactive nitrogen species metabolic process] which results in increased abundance of Reactive Nitrogen Species], in Microglia, Cell Line (PMID 30859215)
- Dust results in decreased superoxide dismutase activity, in NIH 3T3 Cells (PMID 25169089)
